RNASEL: pathway-derived functional interactions
Reactome functional interaction network. Organism: Homo sapiens.

RNASEL is functionally linked, without direction, to [same complex] FLNA.
RNASEL is inhibited by (-) [inhibition, same complex, shared input] ABCE1.
RNASEL is inhibited by (-) [inhibition] PDE12.